aspcandine biosynthetic gene cluster (FunBGCs FBGC00033)

Organism: Aspergillus candidus CBS 102.13
Core enzymes: NRPS-PKS

Genes, in cluster order
- acdA (BDW47DRAFT_134043; XP_024668733.1): indoleamine 2,3-dioxygenase AcdA
- acdB (BDW47DRAFT_71441; XP_024668732.1): nonribosomal peptide synthetase-polyketide synthase AcdB
- acdC (BDW47DRAFT_120077; XP_024668731.1): major facilitator superfamily transporter AcdC
- acdD (BDW47DRAFT_120076; XP_024668730.1): kynurenine 3-monooxygenase AcdD

References: PMID 35748771, doi:10.1021/acs.orglett.2c01918